Transcription factor: ALX1 (ALX homeobox 1)
Species: Homo sapiens
Database: CollecTRI
Content: signed transcription factor to target gene interactions collected from curated and text-mined resources

Repressed targets (1):
- PRL (prolactin): ExTRI, GEREDB; PMID 8756334

Targets with no sign in the literature, counted as activated by default (3):
- OGA (O-GlcNAcase): ExTRI; PMID 12929931
- CREBBP (CREB binding lysine acetyltransferase): ExTRI; PMID 12929931
- TRAF4 (TNF receptor associated factor 4): ExTRI; PMID 9753625
